EC 1.4.3.4: monoamine oxidase (BRENDA) (part 21 of 32)

IC50 (continued):
- 0.087 mM for 4-[1-acetyl-5-(2-chlorophenyl)-4,5-dihydro-1H-pyrazol-3-yl]phenol (IC50: 0.087 mM, MAO-B); Bos taurus [Chimenti 2006b]
- 0.088 mM for 1-acetyl-3-(3,4-dimethoxyphenyl)-4,5-dihydro-1H-pyrazole (IC50: 0.088 mM, MAO-B); Bos taurus [Chimenti 2006b]
- 0.088 mM for 2-[1-(4-chlorophenyl)-5-(4-nitrophenyl)-4,5-dihydro-1H-pyrazol-3-yl]phenol (IC50: 0.088 mM, MAO-A); Bos taurus [Chimenti 2006b]
- 0.089 mM for 2-[5-(3-bromophenyl)-1-(4-chlorophenyl)-4,5-dihydro-1H-pyrazol-3-yl]phenol (IC50: 0.089 mM, MAO-A); Bos taurus [Chimenti 2006b]
- 0.08991 mM for N-cyclopropyl-3-(4-fluorophenyl)-5-phenyl-4,5-dihydro-1H-pyrazole-1-carbothioamide (isoform MAO-A, at pH 7.6 and 37°C); Rattus norvegicus [Koc 2014]
- 0.09 mM for 1-acetyl-3-(2-nitrophenyl)-4,5-dihydro-1H-pyrazole (IC50: 0.09 mM, MAO-B); Bos taurus [Chimenti 2006b]
- 0.09 mM for 2-[1-(4-chlorophenyl)-5-(4-methoxyphenyl)-4,5-dihydro-1H-pyrazol-3-yl]phenol (IC50: 0.09 mM, MAO-A); Bos taurus [Chimenti 2006b]
- 0.09 mM for 3-(3-methylphenyl)-1-phenyl-4,5-dihydro-1H-pyrazole (IC50: 0.09 mM, MAO-A); Bos taurus [Chimenti 2006b]
- 0.09 mM for 3-cyclopropylamino-4-aminomethylpyridine dihydrochloride sesquihydrate; Rattus norvegicus [Bertini 2005]
- 0.09 mM for [2-(2-methylphenyl)prop-2-en-1-yl]hydrazine; Homo sapiens [Dunkel 2008]
- 0.09 mM for N,N'-bis[[(5S)-3-(3-fluoro-4-morpholin-4-ylphenyl)-2-oxo-1,3-oxazolidin-5-yl]methyl]butanediamide (IC50: 0.09 mM, at 0.15 mM kynuramine); Homo sapiens [Jones 2005]
- 0.09045 mM for 3-(4-fluorophenyl)-N-methyl-5-(naphthalen-2-yl)-4,5-dihydro-1H-pyrazole-1-carbothioamide (isoform MAO-B, at pH 7.6 and 37°C); Rattus norvegicus [Koc 2014]
- 0.09053 mM for N-ethyl-3-(4-fluorophenyl)-5-phenyl-4,5-dihydro-1H-pyrazole-1-carbothioamide (isoform MAO-A, at pH 7.6 and 37°C); Rattus norvegicus [Koc 2014]
- 0.091 mM for 7-[(3-fluorobenzyl)oxy]-4-[(isopropylamino)methyl]-2H-chromen-2-one methanesulfonate (pH 7.4, temperature not specified in the publication, MAO-A); Rattus norvegicus [Pisani 2009]
- 0.0926 mM for 1-methyl-N-(2-methyl-1H-indol-5-yl)-1lambda4-pyridine-3-carboxamide (pH 7.4, 37°C, MAO-B); Homo sapiens [Prins 2010]
- 0.0931 mM for cis-3-(2-thienyl)-2-(N-phenylthiocarbamoyl)-3,3a,4,5,6,7-hexahydro-2H-indazol (pH 7.6, 37°C, MAO-B); Rattus norvegicus [Goekhan-Kelekci 2009]
- 0.094 mM for 2-[1-(4-chlorophenyl)-5-(4-methylphenyl)-4,5-dihydro-1H-pyrazol-3-yl]phenol (IC50: 0.094 mM, MAO-A); Bos taurus [Chimenti 2006b]
- 0.095 mM for 3-cyclohexylmethylamino-4-aminomethylpyridine dihydrochloride monohydrate; Rattus norvegicus [Bertini 2005]
- 0.097 mM for 2-[1-(4-chlorophenyl)-5-(2-nitrophenyl)-4,5-dihydro-1H-pyrazol-3-yl]phenol (IC50: 0.097 mM, MAO-A); Bos taurus [Chimenti 2006b]
- 0.098 mM for (Z)-3-fluoro-2-(4-methoxybenzyl)allylamine hydrochloride; Homo sapiens [ORourke 2008]
- 0.098 mM for 1-N-phenylthiocarbamoyl-3-(4-chlorophenyl)-5-(2-pyrrolyl)-4,5-dihydro-(1H)-pyrazole (pH 7.6, 37°C, selective for MAO-A, no preincubation); Rattus norvegicus [Gökhan-Kelekci 2007]
- 0.098 mM for 2-[1-(4-chlorophenyl)-5-(3-methoxyphenyl)-4,5-dihydro-1H-pyrazol-3-yl]phenol (IC50: 0.098 mM, MAO-A); Bos taurus [Chimenti 2006b]
- 0.09821 mM for N-ethyl-3-(4-fluorophenyl)-5-(naphthalen-2-yl)-4,5-dihydro-1H-pyrazole-1-carbothioamide (isoform MAO-B, at pH 7.6 and 37°C); Rattus norvegicus [Koc 2014]
- 0.09856 mM for 3-(4-fluorophenyl)-5-(2-naphthyl)-N-phenyl-4,5-dihydro-1H-pyrazole-1-carbothioamide (isoform MAO-B, at pH 7.6 and 37°C); Rattus norvegicus [Koc 2014]
- 0.0991 mM for (R)-amphetamine (IC50 for soluble enzyme: 0.0311 mM, IC50 for immobilized enzyme: 0.0991 mM, monoamine oxidase A); Homo sapiens [Markoglou 2004]
- 0.0999 mM for N-cyclopropyl-3-(4-fluorophenyl)-5-(naphthalen-2-yl)-4,5-dihydro-1H-pyrazole-1-carbothioamide (isoform MAO-B, at pH 7.6 and 37°C); Rattus norvegicus [Koc 2014]
- 0.1 mM for 1-acetyl-3-(2,4-dimethoxyphenyl)-4,5-dihydro-1H-pyrazole (IC50: 0.1 mM, MAO-B); Bos taurus [Chimenti 2006b]
- 0.1 mM for 1-acetyl-3-(2-methoxyphenyl)-4,5-dihydro-1H-pyrazole (IC50: 0.1 mM, MAO-B); Bos taurus [Chimenti 2006b]
- 0.1 mM for 1-acetyl-3-(3-methoxyphenyl)-4,5-dihydro-1H-pyrazole (IC50: 0.1 mM, MAO-B); Bos taurus [Chimenti 2006b]
- 0.1 mM for 1-acetyl-3-(4-bromophenyl)-4,5-dihydro-1H-pyrazole (IC50: 0.1 mM, MAO-B); Bos taurus [Chimenti 2006b]
- 0.1 mM for 1-acetyl-3-(4-chlorophenyl)-4,5-dihydro-1H-pyrazole (IC50: 0.1 mM, MAO-B); Bos taurus [Chimenti 2006b]
- 0.1 mM for 1-acetyl-3-(4-methoxyphenyl)-4,5-dihydro-1H-pyrazole (IC50: 0.1 mM, MAO-B); Bos taurus [Chimenti 2006b]
- 0.1 mM for 1-acetyl-3-phenyl-4,5-dihydro-1H-pyrazole (IC50: 0.1 mM, MAO-B); Bos taurus [Chimenti 2006b]
- 0.1 mM for 1-acetyl-5-(2,4-dimethoxyphenyl)-3-phenyl-4,5-dihydro-1H-pyrazole (IC50: 0.1 mM, MAO-B); Bos taurus [Chimenti 2006b]
- 0.1 mM for 1-acetyl-5-(4-chlorophenyl)-3-phenyl-4,5-dihydro-1H-pyrazole (IC50: 0.1 mM, MAO-B); Bos taurus [Chimenti 2006b]
- 0.1 mM for 2-(7-[(3-chlorobenzyl)oxy]-2-oxo-2H-chromen-4-yl)-N,N-dimethylacetamide (pH 7.4, temperature not specified in the publication, MAO-A); Rattus norvegicus [Pisani 2009]
- 0.1 mM for 2-(7-[(3-fluorobenzyl)oxy]-2-oxo-2H-chromen-4-yl)propanamide (pH 7.4, temperature not specified in the publication, MAO-B); Rattus norvegicus [Pisani 2009]
- 0.1 mM for 2-[1-acetyl-5-(2,4-dimethoxyphenyl)-4,5-dihydro-1H-pyrazol-3-yl]phenol (IC50: 0.1 mM, MAO-B); Bos taurus [Chimenti 2006b]
- 0.1 mM for 2-[1-acetyl-5-(4-chlorophenyl)-4,5-dihydro-1H-pyrazol-3-yl]benzene-1,3-diol (IC50: 0.1 mM, MAO-B); Bos taurus [Chimenti 2006b]
- 0.1 mM for 2-[1-acetyl-5-(4-chlorophenyl)-4,5-dihydro-1H-pyrazol-3-yl]phenol (IC50: 0.1 mM, MAO-B); Bos taurus [Chimenti 2006b]
- 0.1 mM for 2-[7-(benzyloxy)-2-oxo-2H-chromen-4-yl]propanamide (pH 7.4, temperature not specified in the publication, MAO-B); Rattus norvegicus [Pisani 2009]
- 0.1 mM for 2-chloro-6-methyl-N-(2-morpholinoethyl)nicotinamide (above, pH 7.4, 37°C, MAO-B); Rattus norvegicus [Shi 2010]
- 0.1 mM for 2-chloro-6-methyl-N-(3-morpholinopropyl)nicotinamide (above, pH 7.4, 37°C, MAO-A); Rattus norvegicus [Shi 2010]
- 0.1 mM for 2-chloro-6-methyl-N-(3-morpholinopropyl)nicotinamide (above, pH 7.4, 37°C, MAO-B); Rattus norvegicus [Shi 2010]
- 0.1 mM for 2-hydroxy-N-(2-morpholinoethyl)nicotinamide (above, pH 7.4, 37°C, MAO-B); Rattus norvegicus [Shi 2010]
- 0.1 mM for 2-hydroxy-N-(3-morpholinopropyl)nicotinamide (above, pH 7.4, 37°C, MAO-A); Rattus norvegicus [Shi 2010]
- 0.1 mM for 2-hydroxy-N-(3-morpholinopropyl)nicotinamide (above, pH 7.4, 37°C, MAO-B); Rattus norvegicus [Shi 2010]
- 0.1 mM for 3-(4-chlorophenyl)-1-phenyl-4,5-dihydro-1H-pyrazole (IC50: 0.1 mM, MAO-B); Bos taurus [Chimenti 2006b]
- 0.1 mM for 4-([benzyl(methyl)amino]methyl)-7-[(3-chlorobenzyl)oxy]-2Hchromen-2-one (pH 7.4, temperature not specified in the publication, MAO-A); Rattus norvegicus [Pisani 2009]
- 0.1 mM for 4-[(benzylamino)methyl]-7-[(3-chlorobenzyl)oxy]-2H-chromen-2-one (pH 7.4, temperature not specified in the publication, MAO-A); Rattus norvegicus [Pisani 2009]
- 0.1 mM for 4-[(dimethylamino)methyl]-7-[(3-fluorobenzyl)oxy]-2H-chromen-2-one (pH 7.4, temperature not specified in the publication, MAO-A); Rattus norvegicus [Pisani 2009]
- 0.1 mM for 4-[1-acetyl-5-(2-methoxyphenyl)-4,5-dihydro-1H-pyrazol-3-yl]phenol (IC50: 0.1 mM, MAO-B); Bos taurus [Chimenti 2006b]
- 0.1 mM for 6-fluoro-N-(2-morpholinoethyl)nicotinamide (above, pH 7.4, 37°C, MAO-B); Rattus norvegicus [Shi 2010]
- 0.1 mM for 6-fluoro-N-(3-morpholinopropyl)nicotinamide (above, pH 7.4, 37°C, MAO-B); Rattus norvegicus [Shi 2010]
- 0.1 mM for 6-hydroxy-N-(2-morpholinoethyl)nicotinamide (above, pH 7.4, 37°C, MAO-B); Rattus norvegicus [Shi 2010]
- 0.1 mM for 6-hydroxy-N-(3-morpholinopropyl)nicotinamide (above, pH 7.4, 37°C, MAO-B); Rattus norvegicus [Shi 2010]
- 0.1 mM for 6-methyl-N-(2-morpholinoethyl)nicotinamide (above, pH 7.4, 37°C, MAO-B); Rattus norvegicus [Shi 2010]
- 0.1 mM for 6-methyl-N-(3-morpholinopropyl)nicotinamide (above, pH 7.4, 37°C, MAO-A); Rattus norvegicus [Shi 2010]
- 0.1 mM for 6-methyl-N-(3-morpholinopropyl)nicotinamide (above, pH 7.4, 37°C, MAO-B); Rattus norvegicus [Shi 2010]
- 0.1 mM for 7-(benzyloxy)-4-[(dimethylamino)methyl]-2H-chromen-2-one (pH 7.4, temperature not specified in the publication, MAO-A); Rattus norvegicus [Pisani 2009]
- 0.1 mM for N-(2-aminoethyl)-2-(7-[(3-chlorobenzyl)oxy]-2-oxo-2H-chromen-4-yl)acetamide (pH 7.4, temperature not specified in the publication, MAO-A); Rattus norvegicus [Pisani 2009]
- 0.1 mM for N-(2-morpholinoethyl)nicotinamide (above, pH 7.4, 37°C, MAO-B); Rattus norvegicus [Shi 2010]
- 0.1 mM for N-(3-morpholinopropyl)nicotinamide (above, pH 7.4, 37°C, MAO-A); Rattus norvegicus [Shi 2010]
- 0.1 mM for N-(3-morpholinopropyl)nicotinamide (above, pH 7.4, 37°C, MAO-B); Rattus norvegicus [Shi 2010]
- 0.1 mM for N-benzyl-2-(7-[(3-chlorobenzyl)oxy]-2-oxo-2H-chromen-4-yl)-acetamide (pH 7.4, temperature not specified in the publication, MAO-A); Rattus norvegicus [Pisani 2009]
- 0.1 mM for N-butyl-2-(7-[(3-chlorobenzyl)oxy]-2-oxo-2H-chromen-4-yl)-acetamide (pH 7.4, temperature not specified in the publication, MAO-A); Rattus norvegicus [Pisani 2009]
- 0.1 mM for N-butyl-2-(7-[(3-chlorobenzyl)oxy]-2-oxo-2H-chromen-4-yl)-N-methylacetamide (pH 7.4, temperature not specified in the publication, MAO-A); Rattus norvegicus [Pisani 2009]
- 0.10077 mM for 4-[3-(4-fluorophenyl)-1-(methylcarbamothioyl)-4,5-dihydro-1H-pyrazol-5-yl]-N-methylbenzamide (isoform MAO-A, at pH 7.6 and 37°C); Rattus norvegicus [Koc 2014]
- 0.101 mM for o-eugenol (IC50: 0.101 mM, monoamine oxidase A); Homo sapiens [Tao 2005]
- 0.105 mM for Deprenyl; Rattus norvegicus [Olsen 2008]
- 0.1088 mM for N-benzylprop-2-yn-1-amine (MAO B, pH not specified in the publication, temperature not specified in the publication); Homo sapiens [Jia 2010]
- 0.11 mM for eugenol methyl ether (IC50: 0.11 mM, monoamine oxidase A); Homo sapiens [Tao 2005]
- 0.113 mM for cyanidin-3,5-diglucoside (pH not specified in the publication, temperature not specified in the publication, MAO-A); Homo sapiens [Dreiseitel 2009]
- 0.115 mM for 3-acetyl-1-hydroxy-2-phenyl-1H-indole-5,6-dicarbonitrile (pH 7.4, 37°C); Homo sapiens [Chirkova 2018]
- 0.117 mM for 1-hydroxy-3-(4-methoxybenzoyl)pyrrolo[3,4-f]indole-5,7(1H,6H)-dione (pH 7.4, 37°C); Homo sapiens [Chirkova 2018]
- 0.1173 mM for pelargonidin 3-O,5-O-di-beta-D-glucoside (pH not specified in the publication, temperature not specified in the publication, MAO-A); Homo sapiens [Dreiseitel 2009]
- 0.12 mM for 2-[5-(4-bromophenyl)-1-(4-chlorophenyl)-4,5-dihydro-1H-pyrazol-3-yl]phenol (IC50: 0.12 mM, MAO-A); Bos taurus [Chimenti 2006b]
- 0.12 mM for 4-[1-acetyl-5-(4-chlorophenyl)-4,5-dihydro-1H-pyrazol-3-yl]benzene-1,3-diol (IC50: 0.12mM, MAO-B); Bos taurus [Chimenti 2006b]
- 0.124 mM for trans-2,4,5-trimethoxypropenylbenzene (IC50: 0.124 mM, monoamine oxidase A); Homo sapiens [Tao 2005]
- 0.13 mM for 4-[1-acetyl-5-(2-methoxyphenyl)-4,5-dihydro-1H-pyrazol-3-yl]benzene-1,3-diol (IC50: 0.13 mM, MAO-B); Bos taurus [Chimenti 2006b]
- 0.13 mM for 4-Hydroxy-3-methoxybenzylamine (IC50: 0.13 mM, monoamine oxidase A); Homo sapiens [Tao 2005]
- 0.131 mM for 3,4-dimethoxyaniline (IC50: 0.131 mM, monoamine oxidase A); Homo sapiens [Tao 2005]
- 0.1374 mM for (1E,2E)-3-(furan-2-yl)-N-(prop-2-yn-1-yl)prop-2-en-1-imine (MAO B, pH not specified in the publication, temperature not specified in the publication); Homo sapiens [Jia 2010]
- 0.139 mM for (2E,4E)-5-(1,3-benzodioxol-5-yl)-N-(2-methylpropyl)penta-2,4-dienamide (inhibition of MAO-A); Mus musculus [Lee 2008b]
- 0.139 mM for (2E,4E,12E)-13-(1,3-benzodioxol-5-yl)-N-(2-methylpropyl)trideca-2,4,12-trienamide (inhibition MAO-B); Mus musculus [Lee 2008b]
- 0.14 mM for 1-acetyl-3-(2,5-dimethoxyphenyl)-4,5-dihydro-1H-pyrazole (IC50: 0.14 mM, MAO-B); Bos taurus [Chimenti 2006b]
- 0.142 mM for cis-2,4,5-trimethoxypropenylbenzene (IC50: 0.142 mM, monoamine oxidase A); Homo sapiens [Tao 2005]
- 0.15 mM for 2-methyl-5-methylaniline (IC50: 0.15 mM, monoamine oxidase A); Homo sapiens [Tao 2005]
- 0.15 mM for 3-cycloheptylamino-4-aminomethylpyridine dihydrochloride monohydrate; Rattus norvegicus [Bertini 2005]
- 0.15 mM for N-(2-methyl-1H-indol-5-yl)benzamide (pH 7.4, 37°C, MAO-A); Homo sapiens [Prins 2010]
- 0.152 mM for cyanidin-3,5-diglucoside (pH not specified in the publication, temperature not specified in the publication, MAO-B); Homo sapiens [Dreiseitel 2009]
- 0.17 mM for 4-(aminomethyl)-N-methylpyridine-3,5-diamine dihydrochloride; Rattus norvegicus [Bertini 2005]
- 0.175 mM for 2-methoxyphenol (IC50: 0.175 mM, monoamine oxidase A); Homo sapiens [Tao 2005]
- 0.1759 mM for 3-[(2-methyl-1H-indol-5-yl)carbamoyl]benzene-1-sulfonic acid (pH 7.4, 37°C, MAO-B); Homo sapiens [Prins 2010]
- 0.18 mM for 4-hydroxy-3-methoxyphenethyl alcohol (IC50: 0.18 mM, monoamine oxidase A); Homo sapiens [Tao 2005]
- 0.1842 mM for N-ethyl-3-(4-fluorophenyl)-5-(4-methylphenyl)-4,5-dihydro-1H-pyrazole-1-carbothioamide (isoform MAO-B, at pH 7.6 and 37°C); Rattus norvegicus [Koc 2014]
- 0.1859 mM for N-ethyl-3-(4-fluorophenyl)-5-(4-methylphenyl)-4,5-dihydro-1H-pyrazole-1-carbothioamide (isoform MAO-A, at pH 7.6 and 37°C); Rattus norvegicus [Koc 2014]
- 0.19356 mM for 3-(4-fluorophenyl)-5-(4-methoxyphenyl)-N-methyl-4,5-dihydro-1H-pyrazole-1-carbothioamide (isoform MAO-A, at pH 7.6 and 37°C); Rattus norvegicus [Koc 2014]
- 0.19723 mM for N-ethyl-3-(4-fluorophenyl)-5-(4-methoxyphenyl)-4,5-dihydro-1H-pyrazole-1-carbothioamide (isoform MAO-B, at pH 7.6 and 37°C); Rattus norvegicus [Koc 2014]
- 0.19844 mM for 3-(4-fluorophenyl)-N-methyl-5-(4-methylphenyl)-4,5-dihydro-1H-pyrazole-1-carbothioamide (isoform MAO-B, at pH 7.6 and 37°C); Rattus norvegicus [Koc 2014]
- 0.19886 mM for N-ethyl-3-(4-fluorophenyl)-5-(4-methoxyphenyl)-4,5-dihydro-1H-pyrazole-1-carbothioamide (isoform MAO-A, at pH 7.6 and 37°C); Rattus norvegicus [Koc 2014]
- 0.2 mM for 1,3-diphenyl-4,5-dihydro-1H-pyrazole (IC50: 0.2 mM, MAO-B); Bos taurus [Chimenti 2006b]
- 0.2 mM for 2-[1-(4-chlorophenyl)-5-(4-nitrophenyl)-4,5-dihydro-1H-pyrazol-3-yl]phenol (IC50: 0.2 mM, MAO-B); Bos taurus [Chimenti 2006b]
- 0.20534 mM for 3-(4-fluorophenyl)-N-methyl-5-(4-methylphenyl)-4,5-dihydro-1H-pyrazole-1-carbothioamide (isoform MAO-A, at pH 7.6 and 37°C); Rattus norvegicus [Koc 2014]
- 0.242 mM for pelargonidin 3-O,5-O-di-beta-D-glucoside (pH not specified in the publication, temperature not specified in the publication, MAO-B); Homo sapiens [Dreiseitel 2009]
- 0.2459 mM for N-cyclopropyl-3-(4-fluorophenyl)-5-(4-methoxyphenyl)-4,5-dihydro-1H-pyrazole-1-carbothioamide (isoform MAO-A, at pH 7.6 and 37°C); Rattus norvegicus [Koc 2014]
- 0.25 mM for 2-(aminooxy)-1-phenylethanol; Homo sapiens [Dunkel 2008]
- 0.25 mM for 2-[5-(3-bromophenyl)-1-(4-chlorophenyl)-4,5-dihydro-1H-pyrazol-3-yl]phenol (IC50: 0.25 mM, MAO-B); Bos taurus [Chimenti 2006b]
- 0.25 mM for 4-(aminomethyl)-N,N'-dimethylpyridine-3,5-diamine dihydrochloride; Rattus norvegicus [Bertini 2005]
- 0.25 mM for tert-butyl (2-[[2-(cyclohexylamino)-1-(3-hydroxyphenyl)-2-oxoethyl](phenyl)amino]-2-oxoethyl)carbamate (37°C, no preincubation); Rattus norvegicus [Sunal 2007]
- 0.252 mM for metanephrine (IC50: 0.252 mM, monoamine oxidase A); Homo sapiens [Tao 2005]
- 0.25623 mM for 3-(4-fluorophenyl)-5-(4-methoxyphenyl)-N-methyl-4,5-dihydro-1H-pyrazole-1-carbothioamide (isoform MAO-B, at pH 7.6 and 37°C); Rattus norvegicus [Koc 2014]
- 0.259 mM for 3-[(2-methyl-1H-indol-5-yl)carbamoyl]benzene-1-sulfonic acid (pH 7.4, 37°C, MAO-A); Homo sapiens [Prins 2010]
- 0.26476 mM for N-cyclopropyl-3-(4-fluorophenyl)-5-(4-methoxyphenyl)-4,5-dihydro-1H-pyrazole-1-carbothioamide (isoform MAO-B, at pH 7.6 and 37°C); Rattus norvegicus [Koc 2014]
- 0.269 mM for eugenol methyl ether (IC50: 0.269 mM, monoamine oxidase B); Homo sapiens [Tao 2005]
- 0.2853 mM for 1-thiocarbamoyl-3-(4-bromophenyl)-5-(3,4-dimethoxyphenyl)-4,5-dihydro-1H-pyrazole (no preincubation, monoamine oxidase A); Rattus norvegicus [Palaska 2008]
- 0.288 mM for eugenol (IC50: 0.288 mM, monoamine oxidase B); Homo sapiens [Tao 2005]
- 0.3 mM for 2-[1-(4-chlorophenyl)-5-(2,3-dimethoxyphenyl)-4,5-dihydro-1H-pyrazol-3-yl]phenol (IC50: 0.3 mM, MAO-B); Bos taurus [Chimenti 2006b]
- 0.3 mM for 2-[1-(4-chlorophenyl)-5-(2,4-dichlorophenyl)-4,5-dihydro-1H-pyrazol-3-yl]phenol (IC50: 0.3 mM, MAO-B); Bos taurus [Chimenti 2006b]
- 0.3 mM for 4-(aminomethyl)-N,N'-diethylpyridine-3,5-diamine dihydrochloride; Rattus norvegicus [Bertini 2005]
- 0.302 mM for 1-N-methylthiocarbamoyl-3-(4-methylphenyl)-5-(2-pyrrolyl)-4,5-dihydro-(1H)-pyrazole (pH 7.6, 37°C, MAO-A, non-selective inhibitor, no preincubation); Rattus norvegicus [Gökhan-Kelekci 2007]
- 0.326 mM for 1-N-phenylthiocarbamoyl-3-(4-methylphenyl)-5-(2-pyrrolyl)-4,5-dihydro-(1H)-pyrazole (pH 7.6, 37°C, MAO-A, non-selective inhibitor, no preincubation); Rattus norvegicus [Gökhan-Kelekci 2007]
- 0.33 mM for 1-N-ethylthiocarbamoyl-3-(4-methylphenyl)-5-(2-pyrrolyl)-4,5-dihydro-(1H)-pyrazole (pH 7.6, 37°C, MAO-A, non-selective inhibitor, no preincubation); Rattus norvegicus [Gökhan-Kelekci 2007]
- 0.33 mM for tert-butyl (2-[[2-(cyclohexylamino)-1-(3-hydroxyphenyl)-2-oxoethyl](phenyl)amino]-2-oxoethyl)carbamate (37°C, no preincubation); Rattus norvegicus [Sunal 2007]
- 0.338 mM for trans-2,4,5-trimethoxypropenylbenzene (IC50: 0.338 mM, monoamine oxidase B); Homo sapiens [Tao 2005]
- 0.345 mM for 1-N-phenylthiocarbamoyl-3-(4-methylphenyl)-5-(2-pyrrolyl)-4,5-dihydro-(1H)-pyrazole (pH 7.6, 37°C, MAO-B, non-selective inhibitor, no preincubation); Rattus norvegicus [Gökhan-Kelekci 2007]
- 0.349 mM for 1-N-methylthiocarbamoyl-3-(4-methylphenyl)-5-(2-pyrrolyl)-4,5-dihydro-(1H)-pyrazole (pH 7.6, 37°C, MAO-B, non-selective inhibitor, no preincubation); Rattus norvegicus [Gökhan-Kelekci 2007]
- 0.35 mM for (2-methylprop-2-en-1-yl)hydrazine; Homo sapiens [Dunkel 2008]
- 0.361 mM for moclobemide (isoform MAO-A, at pH 7.4, temperature not specified in the publication); Homo sapiens [Tzvetkov 2017]
- 0.3614 mM for moclobemide (MAO-A, pH not specified in the publication, temperature not specified in the publication); Homo sapiens [Alcaro 2010]
- 0.362 mM for cis-2,4,5-trimethoxypropenylbenzene (IC50: 0.362 mM, monoamine oxidase B); Homo sapiens [Tao 2005]
- 0.366 mM for 1-N-allylthiocarbamoyl-3-(4-methylphenyl)-5-(2-pyrrolyl)-4,5-dihydro-(1H)-pyrazole (pH 7.6, 37°C, MAO-A, non-selective inhibitor, no preincubation); Rattus norvegicus [Gökhan-Kelekci 2007]
- 0.38 mM for 1-N-ethylthiocarbamoyl-3-(4-methylphenyl)-5-(2-pyrrolyl)-4,5-dihydro-(1H)-pyrazole (pH 7.6, 37°C, MAO-B, non-selective inhibitor, no preincubation); Rattus norvegicus [Gökhan-Kelekci 2007]
- 0.382 mM for 4-Hydroxy-3-methoxybenzylamine (IC50: 0.382 mM, monoamine oxidase B); Homo sapiens [Tao 2005]
- 0.39 mM for 1-N-allylthiocarbamoyl-3-(4-methylphenyl)-5-(2-pyrrolyl)-4,5-dihydro-(1H)-pyrazole (pH 7.6, 37°C, MAO-B, non-selective inhibitor, no preincubation); Rattus norvegicus [Gökhan-Kelekci 2007]
- 0.39 mM for 2,4-dimethoxy-5-hydroxybenzaldehyde (IC50: 0.39 mM); Homo sapiens [Tao 2005]
- 0.39 mM for 4-(1-acetyl-4,5-dihydro-1H-pyrazol-3-yl)benzene-1,2,3-triol (IC50: 0.39 mM, MAO-B); Bos taurus [Chimenti 2006b]
- 0.39 mM for Pargyline (isoform MAO-A, at pH 7.6 and 37°C); Rattus norvegicus [Koc 2014]
- 0.4 mM for 2-{1-(4-chlorophenyl)-5-[4-(dimethylamino)phenyl]-4,5-dihydro-1H-pyrazol-3-yl}phenol (IC50: 0.4 mM, MAO-B); Bos taurus [Chimenti 2006b]
- 0.402 mM for 1-thiocarbamoyl-3-(4-bromophenyl)-5-(2-chloro-3,4-dimethoxyphenyl)-4,5-dihydro-1H-pyrazole (preincubation 60 min, monoamine oxidase B); Rattus norvegicus [Palaska 2008]
- 0.42 mM for 3-methylamino-4-aminomethylpyridine dihydrochloride; Rattus norvegicus [Bertini 2005]
- 0.43 mM for 3-ethylamino-4-aminomethylpyridine dihydrochloride; Rattus norvegicus [Bertini 2005]
- 0.43089 mM for N-cyclopropyl-3-(4-fluorophenyl)-5-(naphthalen-2-yl)-4,5-dihydro-1H-pyrazole-1-carbothioamide (isoform MAO-A, at pH 7.6 and 37°C); Rattus norvegicus [Koc 2014]
- 0.443 mM for 1,3-dimethyl-6-phenyl-1H-pteridine-2,4-dione (pH 7.4, 37°C); Papio sp. [Prins 2009]
- 0.45 mM for 2-(aminooxy)-1-phenylethanol; Homo sapiens [Dunkel 2008]
- 0.467 mM for 6-amino-1,3-dimethyl-5-([1-phenylmeth-(E)-ylidene]-amino)-1H-pyrimidine-2,4-dione (pH 7.4, 37°C); Papio sp. [Prins 2009]
- 0.47 mM for 1-thiocarbamoyl-3-(4-methoxyphenyl)-5-(2-chloro-3,4-dimethoxyphenyl)-4,5-dihydro-1H-pyrazole (preincubation 60 min, monoamine oxidase B); Rattus norvegicus [Palaska 2008]
- 0.47004 mM for N-ethyl-3-(4-fluorophenyl)-5-phenyl-4,5-dihydro-1H-pyrazole-1-carbothioamide (isoform MAO-B, at pH 7.6 and 37°C); Rattus norvegicus [Koc 2014]
- 0.47019 mM for 3-(4-fluorophenyl)-N-methyl-5-(naphthalen-2-yl)-4,5-dihydro-1H-pyrazole-1-carbothioamide (isoform MAO-A, at pH 7.6 and 37°C); Rattus norvegicus [Koc 2014]
- 0.47021 mM for 3-(4-fluorophenyl)-N-methyl-5-phenyl-4,5-dihydro-1H-pyrazole-1-carbothioamide (isoform MAO-B, at pH 7.6 and 37°C); Rattus norvegicus [Koc 2014]
- 0.47022 mM for 5-(4-chlorophenyl)-N-ethyl-3-(4-fluorophenyl)-4,5-dihydro-1H-pyrazole-1-carbothioamide (isoform MAO-B, at pH 7.6 and 37°C); Rattus norvegicus [Koc 2014]
- 0.47045 mM for 4-[3-(4-fluorophenyl)-1-(methylcarbamothioyl)-4,5-dihydro-1H-pyrazol-5-yl]-N-methylbenzamide (isoform MAO-B, at pH 7.6 and 37°C); Rattus norvegicus [Koc 2014]
- 0.47066 mM for N-ethyl-3-(4-fluorophenyl)-5-(naphthalen-2-yl)-4,5-dihydro-1H-pyrazole-1-carbothioamide (isoform MAO-A, at pH 7.6 and 37°C); Rattus norvegicus [Koc 2014]
- 0.47067 mM for 5-(4-bromophenyl)-N-cyclopropyl-3-(4-fluorophenyl)-4,5-dihydro-1H-pyrazole-1-carbothioamide (isoform MAO-B, at pH 7.6 and 37°C); Rattus norvegicus [Koc 2014]
- 0.48 mM for 2-[1-(4-chlorophenyl)-5-(2-methoxyphenyl)-4,5-dihydro-1H-pyrazol-3-yl]phenol (IC50: 0.48 mM, MAO-B); Bos taurus [Chimenti 2006b]
- 0.48023 mM for 5-(4-bromophenyl)-N-ethyl-3-(4-fluorophenyl)-4,5-dihydro-1H-pyrazole-1-carbothioamide (isoform MAO-B, at pH 7.6 and 37°C); Rattus norvegicus [Koc 2014]
- 0.48055 mM for N-cyclopropyl-3-(4-fluorophenyl)-5-phenyl-4,5-dihydro-1H-pyrazole-1-carbothioamide (isoform MAO-B, at pH 7.6 and 37°C); Rattus norvegicus [Koc 2014]
- 0.485 mM for 1-thiocarbamoyl-3-(4-methoxyphenyl)-5-(2-chloro-3,4-dimethoxyphenyl)-4,5-dihydro-1H-pyrazole (no preincubation, monoamine oxidase B); Rattus norvegicus [Palaska 2008]
- 0.486 mM for 1-thiocarbamoyl-3-(4-chlorophenyl)-5-(3,4-dimethoxyphenyl)-4,5-dihydro-1H-pyrazole (preincubation 60 min, monoamine oxidase B); Rattus norvegicus [Palaska 2008]
- 0.4874 mM for 3-(4-fluorophenyl)-5-(2-naphthyl)-N-phenyl-4,5-dihydro-1H-pyrazole-1-carbothioamide (isoform MAO-A, at pH 7.6 and 37°C); Rattus norvegicus [Koc 2014]
- 0.48882 mM for 5-(4-chlorophenyl)-3-(4-fluorophenyl)-N-phenyl-4,5-dihydro-1H-pyrazole-1-carbothioamide (isoform MAO-B, at pH 7.6 and 37°C); Rattus norvegicus [Koc 2014]
- 0.49 mM for 1-thiocarbamoyl-3-(4-bromophenyl)-5-(2-chloro-3,4-dimethoxyphenyl)-4,5-dihydro-1H-pyrazole (no preincubation, monoamine oxidase B); Rattus norvegicus [Palaska 2008]
- 0.49622 mM for 5-(4-bromophenyl)-3-(4-fluorophenyl)-N-methyl-4,5-dihydro-1H-pyrazole-1-carbothioamide (isoform MAO-B, at pH 7.6 and 37°C); Rattus norvegicus [Koc 2014]
- 0.499 mM for 1-thiocarbamoyl-3-(4-bromophenyl)-5-(3,4-dimethoxyphenyl)-4,5-dihydro-1H-pyrazole (preincubation 60 min, monoamine oxidase B); Rattus norvegicus [Palaska 2008]
- 0.5 mM for 1-thiocarbamoyl-3-(4-chlorophenyl)-5-(2-chloro-3,4-dimethoxyphenyl)-4,5-dihydro-1H-pyrazole (preincubation 60 min, monoamine oxidase B); Rattus norvegicus [Palaska 2008]
- 0.5 mM for 1-thiocarbamoyl-3-(4-chlorophenyl)-5-(3,4-dimethoxyphenyl)-4,5-dihydro-1H-pyrazole (no preincubation, monoamine oxidase B); Rattus norvegicus [Palaska 2008]
- 0.5 mM for 1-thiocarbamoyl-3-(4-methoxyphenyl)-5-(3,4-dimethoxyphenyl)-4,5-dihydro-1H-pyrazole (preincubation 60 min, monoamine oxidase B); Rattus norvegicus [Palaska 2008]
- 0.5 mM for 2,6-dimethoxyphenol (IC50: above 0.5 mM, monoamine oxidase B); Homo sapiens [Tao 2005]
- 0.5 mM for 2-methoxyphenol (IC50: above 0.5 mM, monoamine oxidase B); Homo sapiens [Tao 2005]
- 0.5 mM for 2-methyl-5-methylaniline (IC50: above 0.5 mM); Homo sapiens [Tao 2005]
- 0.5 mM for 3-(2-chlorophenyl)-1-phenyl-4,5-dihydro-1H-pyrazole (IC50: 0.5 mM, MAO-B); Bos taurus [Chimenti 2006b]
- 0.5 mM for o-eugenol (IC50: above 0.5 mM, monoamine oxidase B); Homo sapiens [Tao 2005]
- 0.50011 mM for 5-(4-chlorophenyl)-N-cyclopropyl-3-(4-fluorophenyl)-4,5-dihydro-1H-pyrazole-1-carbothioamide (isoform MAO-B, at pH 7.6 and 37°C); Rattus norvegicus [Koc 2014]
- 0.50023 mM for 5-(4-chlorophenyl)-3-(4-fluorophenyl)-N-methyl-4,5-dihydro-1H-pyrazole-1-carbothioamide (isoform MAO-B, at pH 7.6 and 37°C); Rattus norvegicus [Koc 2014]
- 0.50045 mM for 3-(4-fluorophenyl)-5-(4-methoxyphenyl)-N-phenyl-4,5-dihydro-1H-pyrazole-1-carbothioamide (isoform MAO-B, at pH 7.6 and 37°C); Rattus norvegicus [Koc 2014]
- 0.501 mM for 1-thiocarbamoyl-3-(4-methylphenyl)-5-(3,4-dimethoxyphenyl)-4,5-dihydro-1H-pyrazole (no preincubation, monoamine oxidase A); Rattus norvegicus [Palaska 2008]
- 0.51 mM for 1-thiocarbamoyl-3-(4-bromophenyl)-5-(3,4-dimethoxyphenyl)-4,5-dihydro-1H-pyrazole (no preincubation, monoamine oxidase B); Rattus norvegicus [Palaska 2008]
- 0.51 mM for 1-thiocarbamoyl-3-(4-chlorophenyl)-5-(2-chloro-3,4-dimethoxyphenyl)-4,5-dihydro-1H-pyrazole (no preincubation, monoamine oxidase B); Rattus norvegicus [Palaska 2008]
- 0.513 mM for 1-thiocarbamoyl-3-(4-methylphenyl)-5-(2-chloro-3,4-dimethoxyphenyl)-4,5-dihydro-1H-pyrazole (no preincubation, monoamine oxidase A); Rattus norvegicus [Palaska 2008]
- 0.53 mM for 1-thiocarbamoyl-3-(4-methoxyphenyl)-5-(3,4-dimethoxyphenyl)-4,5-dihydro-1H-pyrazole (no preincubation, monoamine oxidase B); Rattus norvegicus [Palaska 2008]
- 0.577 mM for 6-amino-5-[(E)-3-(3-chloro-phenyl)-prop-2-en-(E)-ylideneamino]-1,3-dimethyl-1H-pyrimidine-2,4-dione (pH 7.4, 37°C); Papio sp. [Prins 2009]
- 0.63 mM for 1-[3-(benzyloxy)-5-ethoxypyridin-4-yl]methanamine dihydrochloride; Rattus norvegicus [Bertini 2005]
- 0.663 mM for (2E)-N-(2-methyl-1H-indol-5-yl)-3-phenylprop-2-enamide (pH 7.4, 37°C, MAO-A); Homo sapiens [Prins 2010]
- 0.708 mM for N-(3-chloro-4-fluorophenyl)-1-methyl-1H-indazole-5-carboxamide (isoform MAO-B, at pH 7.4, temperature not specified in the publication); Rattus norvegicus [Tzvetkov 2017]
- 0.955 mM for naringenin; Rattus norvegicus [Olsen 2008]
- 0.98 mM for 3-(3-methylphenyl)-1-phenyl-4,5-dihydro-1H-pyrazole (IC50: 0.98 mM, MAO-B); Bos taurus [Chimenti 2006b]
- 1 mM for 1-[3-(benzyloxy)-5-ethoxypyridin-4-yl]methanamine dihydrochloride; Rattus norvegicus [Bertini 2005]
- 1 mM for 2,2'-bipyridyl (at pH 7.0 and 37°C); Narcissus tazetta [Cui 2013]
- 1 mM for 2-[1-(4-chlorophenyl)-5-(4-methoxyphenyl)-4,5-dihydro-1H-pyrazol-3-yl]phenol (IC50: 1.0 mM, MAO-B); Bos taurus [Chimenti 2006b]
- 1 mM for 2-[5-(4-bromophenyl)-1-(4-chlorophenyl)-4,5-dihydro-1H-pyrazol-3-yl]phenol (IC50: 1 mM, MAO-B); Bos taurus [Chimenti 2006b]
- 1.057 mM for 6-[(E)-2-(3-chlorostyryl)]-1,3-dimethyl-1H-pteridine-2,4-dione (pH 7.4, 37°C); Papio sp. [Prins 2009]
- 1.69 mM for N-(3-chloro-4-fluorophenyl)-2-methyl-2H-indazole-5-carboxamide (isoform MAO-A, at pH 7.4, temperature not specified in the publication); Rattus norvegicus [Tzvetkov 2017]
- 1.77 mM for (1S,2S)-(+)-psi-ephedrine (IC50 for soluble enzyme: 0.88 mM, IC50 for immobilized enzyme: 1.77 mM, monoamine oxidase A); Homo sapiens [Markoglou 2004]
- 1.8 mM for 2-[1-(4-chlorophenyl)-5-(4-methylphenyl)-4,5-dihydro-1H-pyrazol-3-yl]phenol (IC50: 1.8 mM, MAO-B); Bos taurus [Chimenti 2006b]
- 10 mM for N-(3-chloro-4-fluorophenyl)-1-methyl-1H-indazole-5-carboxamide (isoform MAO-A, at pH 7.4, temperature not specified in the publication); Homo sapiens, Rattus norvegicus [Tzvetkov 2017]
- 10 mM for N-(3-chloro-4-fluorophenyl)-2-methyl-2H-indazole-5-carboxamide (isoform MAO-A, at pH 7.4, temperature not specified in the publication); Homo sapiens [Tzvetkov 2017]
- 10.7 mM for moclobemide (isoform MAO-A, at pH 7.4, temperature not specified in the publication); Rattus norvegicus [Tzvetkov 2017]
- 11.52 mM for 3-(4-hydroxyphenyl)propionic acid (pH not specified in the publication, temperature not specified in the publication, MAO-A); Homo sapiens [Dreiseitel 2009]
- 14.86 mM for (1R,2R)-(-)-psi-ephedrine (IC50 for soluble enzyme: 5.35 mM, IC50 for immobilized enzyme: 14.86 mM, monoamine oxidase A); Homo sapiens [Markoglou 2004]
- 17.7 mM for (2E)-2-[(5-chloro-2-hydroxy-3-iodophenyl)methylidene]hydrazine-1-carboxamide (pH 7.4, temperature not specified in the publication); Homo sapiens [Qazi 2021]
- 17.75 mM for 3-hydroxyphenylacetic acid (pH not specified in the publication, temperature not specified in the publication, MAO-A); Homo sapiens [Dreiseitel 2009]
- 2 mM for 2-[1-(4-chlorophenyl)-5-(3-methoxyphenyl)-4,5-dihydro-1H-pyrazol-3-yl]phenol (IC50: 2.0 mM, MAO-B); Bos taurus [Chimenti 2006b]
- 2 mM for 3-[(1-methylethyl)amino]-4-aminomethylpyridine dihydrochloride; Rattus norvegicus [Bertini 2005]
- 2.2 mM for 3-[(1-methylethyl)amino]-4-aminomethylpyridine dihydrochloride; Rattus norvegicus [Bertini 2005]
- 20.27 mM for Clorgyline (pH and temperature not specified in the publication); Homo sapiens [Cheng 2019]
- 20.28 mM for 4-hydroxyphenylacetic acid (pH not specified in the publication, temperature not specified in the publication, MAO-A); Homo sapiens [Dreiseitel 2009]
- 223.5 mM for safinamide (pH and temperature not specified in the publication); Homo sapiens [Cheng 2019]
- 234 mM for (1S,2S)-(+)-psi-ephedrine (IC50 for soluble enzyme: 10 mM, IC50 for immobilized enzyme: 234 mM, monoamine oxidase B); Homo sapiens [Markoglou 2004]
- 3 mM for (R,S)-amphetamine (IC50 for soluble enzyme: 0.0625 mM, IC50 for immobilized enzyme: 3 mM, monoamine oxidase B); Homo sapiens [Markoglou 2004]
- 3.3 mM for Deprenyl (IC50: 3.3 mM); Homo sapiens [Geha 2002]
- 3.8 mM for 2-[1-(4-chlorophenyl)-5-(3-nitrophenyl)-4,5-dihydro-1H-pyrazol-3-yl]phenol (IC50: 3.8 mM, MAO-B); Bos taurus [Chimenti 2006b]
- 3.89 mM for vanillic acid (pH not specified in the publication, temperature not specified in the publication, MAO-A); Homo sapiens [Dreiseitel 2009]
- 368.4 mM for isatin (pH and temperature not specified in the publication); Homo sapiens [Cheng 2019]
- 4.03 mM for (R)-amphetamine (IC50 for soluble enzyme: 0.246 mM, IC50 for immobilized enzyme: 4.03 mM, monoamine oxidase B); Homo sapiens [Markoglou 2004]
- 4.16 mM for syringic acid (pH not specified in the publication, temperature not specified in the publication, MAO-A); Homo sapiens [Dreiseitel 2009]

References:
[Geha 2002] Geha, R.M.; Chen, K.; Wouters, J.; Ooms, F.; Shih, J.C. Analysis of conserved active site residues in monoamine oxidase A and B and their three-dimensional molecular modeling (2002), J. Biol. Chem., 277, 17209-17216.
[Markoglou 2004] Markoglou, N.; Hsuesh, R.; Wainer, I.W. Immobilized enzyme reactors based upon the flavoenzymes monoamine oxidase A and B (2004), J. Chromatogr. B, 804, 295-302.
[Jones 2005] Jones, T.Z.; Fleming, P.; Eyermann, C.J.; Gravestock, M.B.; Ramsay, R.R. Orientation of oxazolidinones in the active site of monoamine oxidase (2005), Biochem. Pharmacol., 70, 407-416.
[Tao 2005] Tao, G.; Irie, Y.; Li, D.J.; Keung, W.M. Eugenol and its structural analogs inhibit monoamine oxidase A and exhibit antidepressant-like activity (2005), Bioorg. Med. Chem., 13, 4777-4788.
[Chimenti 2006b] Chimenti, F.; Bolasco, A.; Manna, F.; Secci, D.; Chimenti, P.; Granese, A.; Befani, O.; Turini, P.; Cirilli, R.; La Torre, F.; Alcaro, S.; Ortuso, F.; Langer, T. Synthesis, biological evaluation and 3D-QSAR of 1,3,5-trisubstituted-4,5-dihydro-(1H)-pyrazole derivatives as potent and highly selective monoamine oxidase A inhibitors (2006), Curr. Med. Chem., 13, 1411-1428.
[Bertini 2005] Bertini, V.; Buffoni, F.; Ignesti, G.; Picci, N.; Trombino, S.; Iemma, F.; Alfei, S.; Pocci, M.; Lucchesini, F.; De Munno, A. Alkylamino derivatives of 4-aminomethylpyridine as inhibitors of copper-containing amine oxidases (2005), J. Med. Chem., 48, 664-670.
[Palaska 2008] Palaska, E.; Aydin, F.; Ucar, G.; Erol, D. Synthesis and monoamine oxidase inhibitory activities of 1-thiocarbamoyl-3,5-diphenyl-4,5-dihydro-1H-pyrazole derivatives (2008), Arch. Pharm., 341, 209-215.
[Gökhan-Kelekci 2007] Gökhan-Kelekci, N.; Yabanoglu, S.; Küepeli, E.; Salgin, U.; Özgen, O.; Ucar, G.; Ye?ilada, E.; Kendi, E.; Yesilada, A.; Bilgin, A.A. A new therapeutic approach in Alzheimer disease: some novel pyrazole derivatives as dual MAO-B inhibitors and antiinflammatory analgesics (2007), Bioorg. Med. Chem., 15, 5775-5786.
[Dunkel 2008] Dunkel, P.; Gelain, A.; Barlocco, D.; Haider, N.; Gyires, K.; Sperlagh, B.; Magyar, K.; Maccioni, E.; Fadda, A.; Matyus, P. Semicarbazide-sensitive amine oxidase/vascular adhesion protein 1: recent developments concerning substrates and inhibitors of a promising therapeutic target (2008), Curr. Med. Chem., 15, 1827-1839.
[Olsen 2008] Olsen, H.T.; Stafford, G.I.; van Staden, J.; Christensen, S.B.; Jaeger, A.K. Isolation of the MAO-inhibitor naringenin from Mentha aquatica L (2008), J. Ethnopharmacol., 117, 500-502.
[Sunal 2007] Sunal, S.G.; Yabanoglu, S.; Yesilada, A.; Ucar, G. Monoamine oxidase inhibitory activities of novel 3,4-dihydroquinolin-(1H)-2-one derivatives (2007), J. Neural Transm., 114, 717-719.
[ORourke 2008] ORourke, A.M.; Wang, E.Y.; Miller, A.; Podar, E.M.; Scheyhing, K.; Huang, L.; Kessler, C.; Gao, H.; Ton-Nu, H.T.; Macdonald, M.T.; Jones, D.S.; Linnik, M.D. Anti-inflammatory effects of LJP 1586 [Z-3-fluoro-2-(4-methoxybenzyl)allylamine hydrochloride], an amine-based inhibitor of semicarbazide-sensitive amine oxidase activity (2008), J. Pharmacol. Exp. Ther., 324, 867-875.
[Lee 2008b] Lee, S.A.; Hwang, J.S.; Han, X.H.; Lee, C.; Lee, M.H.; Choe, S.G.; Hong, S.S.; Lee, D.; Lee, M.K.; Hwang, B.Y. Methylpiperate derivatives from Piper longum and their inhibition of monoamine oxidase (2008), Arch. Pharm. Res., 31, 679-683.
[Prins 2009] Prins, L.H.; Petzer, J.P.; Malan, S.F. Synthesis and in vitro evaluation of pteridine analogues as monoamine oxidase B and nitric oxide synthase inhibitors (2009), Bioorg. Med. Chem., 17, 7523-7530.
[Jia 2010] Jia, Z.; Wei, S.; Zhu, Q. Monoamine oxidase inhibitors: benzylidene-prop-2-ynyl-amines analogues (2010), Biol. Pharm. Bull., 33, 725-728.
[Alcaro 2010] Alcaro, S.; Gaspar, A.; Ortuso, F.; Milhazes, N.; Orallo, F.; Uriarte, E.; Yanez, M.; Borges, F. Chromone-2- and -3-carboxylic acids inhibit differently monoamine oxidases A and B (2010), Bioorg. Med. Chem. Lett., 20, 2709-2712.
[Goekhan-Kelekci 2009] Goekhan-Kelekci, N.; Simsek, O.O.; Ercan, A.; Yelekci, K.; Sahin, Z.S.; I?ik, S.; Ucar, G.; Bilgin, A.A. Synthesis and molecular modeling of some novel hexahydroindazole derivatives as potent monoamine oxidase inhibitors (2009), Bioorg. Med. Chem., 17, 6761-6772.
[Shi 2010] Shi, L.; Yang, Y.; Li, Z.L.; Zhu, Z.W.; Liu, C.H.; Zhu, H.L. Design of novel nicotinamides as potent and selective monoamine oxidase a inhibitors (2010), Bioorg. Med. Chem., 18, 1659-1664.
[Prins 2010] Prins, L.H.; Petzer, J.P.; Malan, S.F. Inhibition of monoamine oxidase by indole and benzofuran derivatives (2010), Eur. J. Med. Chem., 45, 4458-4466.
[Pisani 2009] Pisani, L.; Muncipinto, G.; Miscioscia, T.F.; Nicolotti, O.; Leonetti, F.; Catto, M.; Caccia, C.; Salvati, P.; Soto-Otero, R.; Mendez-Alvarez, E.; Passeleu, C.; Carotti, A. Discovery of a novel class of potent coumarin monoamine oxidase B inhibitors: development and biopharmacological profiling of 7-[(3-chlorobenzyl)oxy]-4-[(methylamino)methyl]-2H-chromen-2-one methanesulfonate (NW-1772) as a highly potent, selective, revers (2009), J. Med. Chem., 52, 6685-6706.
[Dreiseitel 2009] Dreiseitel, A.; Korte, G.; Schreier, P.; Oehme, A.; Locher, S.; Domani, M.; Hajak, G.; Sand, P.G. Berry anthocyanins and their aglycons inhibit monoamine oxidases A and B (2009), Pharmacol. Res., 59, 306-311.
[Cui 2013] Cui, Z.; Zhang, Y.; Inoue, H.; Yogo, S.; Hirasawa, E. Purification and molecular analysis of a monoamine oxidase isolated from Narcissus tazetta (2013), Biosci. Biotechnol. Biochem., 77, 1728-1733.
[Koc 2014] Koc, G.?.; Tan, O.U.; Ucar, G.; Yildirim, E.; Erol, K.; Palaska, E. Synthesis and monoamine oxidase inhibitory activities of some 3-(4-fluorophenyl)-5-aryl-n-substituted-4,5-dihydro-(1H)-pyrazole-1-carbothioamide derivatives (2014), Drug Res., 64, 591-598 .
[Tzvetkov 2017] Tzvetkov, N.T.; Stammler, H.G.; Neumann, B.; Hristova, S.; Antonov, L.; Gastreich, M. Crystal structures, binding interactions, and ADME evaluation of brain penetrant N-substituted indazole-5-carboxamides as subnanomolar, selective monoamine oxidase B and dual MAO-A/B inhibitors (2017), Eur. J. Med. Chem., 127, 470-492 .
[Qazi 2021] Qazi, S.; Naz, A.; Hameed, A.; Osra, F.; Jalil, S.; Iqbal, J.; Shah, S.; Mirza, A. Semicarbazones, thiosemicarbazone, thiazole and oxazole analogues as monoamine oxidase inhibitors Synthesis, characterization, biological evaluation, molecular docking, and kinetic studies (2021), Bioorg. Chem., 115, 116165 .
[Cheng 2019] Cheng, K.; Li, S.; Lv, X.; Tian, Y.; Kong, H.; Huang, X.; Duan, Y.; Han, J.; Xie, Z.; Liao, C. Design, synthesis and biological evaluation of novel human monoamine oxidase B inhibitors based on a fragment in an X-ray crystal structure (2019), Bioorg. Med. Chem. Lett., 29, 1012-1018 .
[Chirkova 2018] Chirkova, Z.; Kabanova, M.; Filimonov, S.; Abramov, I.; Petzer, A.; Engelbrecht, I.; Petzer, J.; Yu Suponitsky, K.; Veselovsky, A. An investigation of the monoamine oxidase inhibition properties of pyrrolo[3,4-f]indole-5,7-dione and indole-5,6-dicarbonitrile derivatives (2018), Drug Dev. Res., 79, 81-93 .